A KEGG ortholog group

## Pathways
- Aldosterone synthesis and secretion (map04925)
- Cortisol synthesis and secretion (map04927)
- Cushing syndrome (map04934)

## Diseases
- Primary pulmonary hypertension (H01619)
- Pulmonary arterial hypertension (H01621)

## Functional classification
- KEGG Orthology (KO) > Brite Hierarchies > Protein families: signaling and cellular processes > Ion channels
- Ion channels > Voltage-gated cation channels > Potassium channel, two-pore domain (K2P)

This ortholog is potassium channel subfamily K member 3.
KEGG ortholog K04914
Symbol: KCNK3, K2P3.1

## Genes in model organisms
- Homo sapiens (human): KCNK3
- Mus musculus (house mouse): Kcnk3
- Rattus norvegicus (rat): Kcnk3
- Danio rerio (zebrafish): kcnk3a, kcnk3b

## Cross-references
- GO: 0022841
- TC: 1.A.1.9.2

## References
- Duprat F et al. TASK, a human background K+ channel to sense external pH variations near physiological pH. EMBO J 16:5464-71 (1997) PMID:9312005
